Inositol monophosphatase (gene IMPA1, UniProt P20456, BMDBP00456)

Organism: Bos taurus
Type: enzyme
EC: 3.1.3.25, 3.1.3.94
General function: Carbohydrate transport and metabolism
Specific function: Responsible for the provision of inositol required for synthesis of phosphatidylinositol and polyphosphoinositides and has been implicated as the pharmacological target for lithium action in brain. Has broad substrate specificity and can use myo-inositol monophosphates, myo-inositol 1,3-diphosphate, myo-inositol 1,4-diphosphate, scyllo-inositol-phosphate, glucose-1-phosphate, glucose-6-phosphate, fructose-1-phosphate, beta-glycerophosphate, and 2'-AMP as substrates (By similarity). Is equally active with myo-inositol monophosphate and D-galactose 1-phosphate.

Pathways
Myo-inositol biosynthesis; Myo-inositol from D-glucose 6-phosphate: step 2/2; Polyol metabolism

Associated metabolites
Myoinositol; Magnesium; Lithium